Enzyme: ICMT
Organism: Homo sapiens
Modification: methylation
Protein name: Protein-S-isoprenylcysteine O-methyltransferase

Substrates and sites (the sources may list a subunit or partner of the modifying enzyme):
1. HRAS: Cys186 [HPRD; PMID 12750467]